Organism: Staphylococcus haemolyticus JCSC1435
Source: RegPrecise 3
Regulator type: Transcription factor
Regulation mode: activator
Size: 1 genes in 1 operons
Method: comparative genomics reconstruction; positions are relative to the first gene's start codon

Regulated operons:
- glvC. Site: TGAAAATATTTTCATGTATAGAAAA at -198 (score 7.4). Genes: glvC (SH0732): maltose-specific PTS system, IIBC component.

Regulon: GlvR regulon
Biological process: Maltose utilization
Effector: Maltose-6-phosphate
Regulator family: RpiR
Regulator locus tag: SH0731
Regulog: GlvR - Staphylococcaceae
